Regulation of SREBP1 and lipid metabolism by oncogenic signaling
Correction to: Emerging role of lipid metabolism alterations in Cancer stem cells. Mei Yi, et al. J Exp Clin Cancer Res. 2018;37:155. PMC6048758, F4

Regulation of SREBP1 and lipid metabolism by oncogenic signaling in CSCs. Oncogenic PI3K (H1047R)- and K-Ras (G12V) activates SREBP1 and SREBP2 to support de novo lipid synthesis and cell growth. The mTOR signaling regulates SREBP1 level through both transcriptional or translational mechanisms. Activation of PI3K/AKT/mTORC1 signaling pathway or FGFR3 leads to stabilization of SREBP1 protein and promotes SREBP1 translocation to nucleus. Mitotic kinase Cdk1 and Plk1 physically interact with nuclear SREBP1 protein. Sequentially phosphorylation of SREBP1 by Cdk1 and Plk1 blocks binding between the ubiquitin ligase Fbw7 and SREBP1 and attenuates SREBP1 degradation. Upon EGFR signaling activation, the nuclear form of PKM2 physically interacts with SREBP1, activating SREBP target gene expression and lipid biosynthesis

Candidate Homo sapiens genes, from OCR of the figure and alias matching: EGF, KRAS, CDK1, ACLY, FASN, FGFR3, EGFR
